plin6 (ZFIN:ZDB-GENE-070410-23)
GO-CAM causal activity model. Organism: Danio rerio.

Annotated activities:
- plin6 has no recorded molecular function [GO_REF:0000015]
- plin6 acts causally upstream of or within pigment accumulation [PMID 28244868]